A KEGG ortholog group

Pathways:
  ATP-dependent chromatin remodeling (map03082)

Functional classification:
  KEGG Orthology (KO) > Brite Hierarchies > Protein families: metabolism > Peptidases and inhibitors
  KEGG Orthology (KO) > Brite Hierarchies > Protein families: genetic information processing > Ubiquitin system
  Enzymes > 3. Hydrolases > 3.4  Acting on peptide bonds (peptidases) > 3.4.19  Omega peptidases > 3.4.19.12  ubiquitinyl hydrolase 1
  Peptidases and inhibitors > Cysteine peptidases > Family C12: ubiquitin C-terminal hydrolase family
  Ubiquitin system > Deubiquitinating enzyme (DUB) > Ubiquitin-specific proteases (UBPs) > UCH

The ortholog described above: ubiquitin carboxyl-terminal hydrolase L5
KEGG ortholog K05610
Symbol: UCHL5, UCH37
EC: 3.4.19.12

Genes in model organisms:
  Homo sapiens (human): UCHL5
  Mus musculus (house mouse): Uchl5
  Drosophila melanogaster (fruit fly): Uch-L5R, Uch-L5
  Caenorhabditis elegans (nematode): ubh-4
  Arabidopsis thaliana (thale cress): UCH2, UCH1
  Rattus norvegicus (rat): Uchl5
  Danio rerio (zebrafish): uchl5
  Schizosaccharomyces pombe (fission yeast): uch2
  Oryza sativa japonica (Japanese rice): 4328506, 4331185

Cross-references:
  GO: 0004843

References:
  Yao T et al. Proteasome recruitment and activation of the Uch37 deubiquitinating enzyme by Adrm1. Nat Cell Biol 8:994-1002 (2006) doi:10.1038/ncb1460
  Yao T et al. Distinct modes of regulation of the Uch37 deubiquitinating enzyme in the proteasome and in the Ino80 chromatin-remodeling complex. Mol Cell 31:909-17 (2008) doi:10.1016/j.molcel.2008.08.027
